Glycolysis in Stenotrophomonas maltophilia (strain K279a)

Class: Carbohydrate degradation

Sub-pathway: D-glyceraldehyde 3-phosphate and glycerone phosphate from D-glucose
Step 2 of 4: Glucose-6-phosphate isomerase, gene pgi (Smlt1783), UniProt B2FL71, EC 5.3.1.9
  alpha-D-glucose 6-phosphate = beta-D-fructose 6-phosphate [RHEA:11816]
  Location: Cytoplasm
  Evidence for the pathway: by sequence model

Sub-pathway: D-glyceraldehyde 3-phosphate from glycerone phosphate
Step 1 of 1: Triosephosphate isomerase, gene tpiA (Smlt3407), UniProt B2FNY1, EC 5.3.1.1
  D-glyceraldehyde 3-phosphate = dihydroxyacetone phosphate [RHEA:18585]
  Location: Cytoplasm
  Function: Involved in the gluconeogenesis. Catalyzes stereospecifically the conversion of dihydroxyacetone phosphate (DHAP) to D-glyceraldehyde-3-phosphate (G3P).
  Evidence for the pathway: by sequence model

Sub-pathway: pyruvate from D-glyceraldehyde 3-phosphate
Step 2 of 5: Phosphoglycerate kinase, gene pgk (Smlt3800), UniProt B2FSF3, EC 2.7.2.3
  (2R)-3-phosphoglycerate + ATP = (2R)-3-phospho-glyceroyl phosphate + ADP [RHEA:14801]
  Location: Cytoplasm
  Evidence for the pathway: by sequence model
Step 3 of 5: 2,3-bisphosphoglycerate-dependent phosphoglycerate mutase, gene gpmA (Smlt1430), UniProt B2FHH6, EC 5.4.2.11
  (2R)-2-phosphoglycerate = (2R)-3-phosphoglycerate [RHEA:15901]
  Evidence for the pathway: by sequence model
Step 4 of 5: Enolase, gene eno (Smlt1715), UniProt B2FK88, EC 4.2.1.11
  (2R)-2-phosphoglycerate = phosphoenolpyruvate + H2O [RHEA:10164]
  Cofactors: Mg(2+)
  Location: Cytoplasm. Secreted. Cell surface
  Function: Catalyzes the reversible conversion of 2-phosphoglycerate (2-PG) into phosphoenolpyruvate (PEP). It is essential for the degradation of carbohydrates via glycolysis.
  Evidence for the pathway: by sequence model
